Reaction class: C2x-C2y:*-C2y:C2y+C5x-C2y+C5x
KEGG reaction class RC02378 (atom-type changes at the reaction centre, the different atoms and the matched atoms)

[Substrate-product pairs]
Flaviolin / 3,3'-Biflaviolin

[Reactions]
2 Flaviolin + 2 Reduced ferredoxin + 2 H+ + Oxygen <=> 3,3'-Biflaviolin + 2 Oxidized ferredoxin + 2 H2O (R08912)

[Orthologs]
biflaviolin synthase [EC:1.14.19.69] (K13074)
biflaviolin synthase [EC:1.14.19.69] (K19628)
